# Ropivacaine Action Pathway (SMP0000404, PW000410)

Organism: Homo sapiens
Category: Metabolite Pathway / Drug Action

## Description
Ropivacaine exerts its local anaesthetic effect by blocking voltage-gated sodium channels in peripheral neurons. Ropivacaine diffuses across the neuronal plasma membrane in its uncharged base form. Once inside the cytoplasm, it is protonated and this protonated form enters and blocks the pore of the voltage-gated sodium channel from the cytoplasmic side. For this to happen, the sodium channel must first become active so that so that gating mechanism is in the open state. Therefore ropivacaine preferentially inhibits neurons that are actively firing.

## Proteins
Sodium/potassium-transporting ATPase subunit alpha-3 (ATP1A3, P13637); Alpha-1A adrenergic receptor (ADRA1A, P35348); Glutamate [NMDA] receptor subunit 3A (GRIN3A, Q8TCU5); Sodium channel subunit beta-1 (SCN1B, Q07699); ATPase, (Na+)/K+ transporting, beta 4 polypeptide (B7ZKV8); Beta-endorphin (POMC, P01203); Sodium channel protein type 10 subunit alpha (SCN10A, Q9Y5Y9); Sodium/potassium-transporting ATPase subunit gamma (FXYD2, P54710); Sodium/potassium-transporting ATPase subunit beta-3 (ATP1B3, P54709); Sodium-dependent noradrenaline transporter (SLC6A2, P23975); Neuroendocrine convertase 2 (PCSK2, P16519); Neuronal acetylcholine receptor subunit alpha-4 (CHRNA4, P43681); Pro-opiomelanocortin (POMC, P01189); D(1A) dopamine receptor (DRD1, P21728); Neuronal acetylcholine receptor subunit beta-2 (CHRNB2, P17787); Sodium-dependent serotonin transporter (SLC6A4, P31645); Sodium/potassium-transporting ATPase subunit beta-1 (ATP1B1, P05026); Sodium/potassium-transporting ATPase subunit beta-2 (ATP1B2, P14415); Sodium/potassium-transporting ATPase subunit alpha-4 (ATP1A4, Q13733); Sodium/potassium-transporting ATPase subunit alpha-1 (ATP1A1, P05023); Voltage-dependent calcium channel subunit alpha-2/delta-2 (CACNA2D2, Q9NY47); Sodium-dependent dopamine transporter (SLC6A3, Q01959); Voltage-dependent P/Q-type calcium channel subunit alpha-1A (CACNA1A, O00555); Mu-type opioid receptor (OPRM1, P35372); Glutamate [NMDA] receptor subunit zeta-1 (GRIN1, Q05586); 5-hydroxytryptamine receptor 1A (HTR1A, P08908); Voltage-dependent L-type calcium channel subunit beta-1 (CACNB1, Q02641); Kv channel-interacting protein 2 (KCNIP2, Q9NS61); Glutamate [NMDA] receptor subunit epsilon-1 (GRIN2A, Q12879); Potassium voltage-gated channel subfamily D member 2 (KCND2, Q9NZV8); Sodium/potassium-transporting ATPase subunit alpha-2 (ATP1A2, P50993)

## Metabolites
Adenosine diphosphate; Adenosine triphosphate; Calcium; Dopamine; Norepinephrine; Phosphate; Potassium; Ropivacaine; Serotonin; Sodium; Water

## Reactions
1. Transport: Potassium [Cytoplasm] => Potassium [Extracellular Space]; transporter: Nicotinic Acetylcholine Receptor (CHRNB2, CHRNA4), Voltage Gated Potassium Channel (KCND2, KCNIP2)
2. Transport: Sodium [Extracellular Space] => Sodium [Cytoplasm]; transporter: Sodium channel (SCN10A, SCN1B), Nicotinic Acetylcholine Receptor (CHRNB2, CHRNA4)
3. Transport: Calcium [Extracellular Space] => Calcium [Cytoplasm]; transporter: L type Calcium channel (CACNA2D2, CACNB1, CACNA1A), Nicotinic Acetylcholine Receptor (CHRNB2, CHRNA4), Glutamate receptor ionotropic (GRIN3A, GRIN2A, GRIN1)
4. Transport: Norepinephrine => Norepinephrine [Extracellular Space]
5. Transport: Sodium [Extracellular Space] + Norepinephrine [Extracellular Space] => Norepinephrine + Sodium; transporter: Sodium-dependent noradrenaline transporter (SLC6A2)
6. Transport: Serotonin => Serotonin [Extracellular Space]
7. Transport: Sodium [Extracellular Space] + Serotonin [Extracellular Space] => Serotonin + Sodium; transporter: Sodium-dependent serotonin transporter (SLC6A4)
8. Transport: Sodium [Extracellular Space] + Dopamine [Extracellular Space] => Dopamine + Sodium; transporter: Sodium-dependent dopamine transporter (SLC6A3)
9. Transport: Dopamine => Dopamine [Extracellular Space]
10. Adenosine triphosphate [Neuron, Cytoplasm] + Water [Neuron, Cytoplasm] + 3 Sodium [Neuron, Cytoplasm] + 2 Potassium [Neuron, Extracellular Space] => Adenosine diphosphate [Neuron, Cytoplasm] + Phosphate [Neuron, Cytoplasm] + 3 Sodium [Neuron, Extracellular Space] + 2 Potassium [Neuron, Cytoplasm]; catalysed by Sodium/potassium ATPase (ATP1A3, ATP1A2, FXYD2, ATP1B3, ATP1A4, ATP1B2, ATP1B1, ATP1A1) in Cell Membrane; EC 3.6.3.9
11. Pro-opiomelanocortin (POMC) => Beta-endorphin (POMC); catalysed by Neuroendocrine convertase 2 (PCSK2); EC 3.4.21.94
12. Transport: Beta-endorphin (POMC) => Beta-endorphin (POMC) [Extracellular Space]

## Regulation
Activation (+): Norepinephrine activation of Alpha-1A adrenergic receptor; Alpha-1A adrenergic receptor (ADRA1A) [Cell Membrane]; Norepinephrine [Extracellular Space]
Activation (+): Dopamine activation of dopamine receptor; Dopamine [Extracellular Space]; D(1A) dopamine receptor (DRD1) [Cell Membrane]
Inhibition (-): Ropivacaine; Sodium channel (SCN1B, SCN10A) [Cell Membrane]; Ropivacaine inhibition of Sodium channel
Activation (+): Beta-Endorphin activation of Mu-Type Receptor; Beta-endorphin (POMC) [Extracellular Space]; Mu-type opioid receptor (OPRM1) [Cell Membrane]
Activation (+): Serotonin activate of 5-hydroxytryptamine receptor 1A; 5-hydroxytryptamine receptor 1A (HTR1A) [Cell Membrane]; Serotonin [Extracellular Space]

## Linked pathways
Ropivacaine inhibition of Sodium channel; Beta-Endorphin activation of Mu-Type Receptor; Serotonin activate of 5-hydroxytryptamine receptor 1A; Norepinephrine activation of Alpha-1A adrenergic receptor; Dopamine activation of dopamine receptor

## References
PMID 19465198, PMID 8646465, PMID 9839820, PMID 16641997, PMID 21248752, PMID 7851891, PMID 19710327, PMID 29992740, PMID 11176968, PMID 10049321, PMID 8898206, PMID 1385409, PMID 1309651, PMID 7916667, PMID 9880589, PMID 10766861, PMID 10762351, PMID 9843794